Pathway figure: In silico simulation of the l-proline biosynthetic pathway from glucose
Paper: CRISPR-assisted rational flux-tuning and arrayed CRISPRi screening of an l-proline exporter for l-proline hyperproduction. Jiao Liu, et al. Nat Commun. 2022;13:891. PMC8850433, F2

Caption: Glucose input was set at 10 mmol/gCDW·h. The numbers in squares represent metabolic fluxes of reactions. Grey squares represent the metabolic fluxes for maximum biomass formation. Purple squares represent the metabolic fluxes for maximum l-proline biosynthesis using the ppc-based C4 anaplerotic pathway. Green squares represent the metabolic fluxes for maximum l-proline biosynthesis using the pyc-based C4 anaplerotic pathway. Orange squares represent the metabolic fluxes for maximum l-proline biosynthesis using the gapN-based G3P oxidation pathway and pyc-based C4 anaplerotic pathway. The feedback inhibition of ProB by l-proline is indicated with orange line. Source data for in silico simulation are provided in Supplementary Data –.
